Organism: Mycobacterium leprae TN
Source: RegPrecise 3
Regulator type: Transcription factor
Regulation mode: repressor
Size: 4 genes in 2 operons
Method: comparative genomics reconstruction; positions are relative to the first gene's start codon

Regulated operons:
- nrdH-nrdI-nrdE. Sites: TCAGAACATCTTGTAT at -252 (score 4.9); CCACTAGGTGTAGTGT at -220 (score 5.3). Genes: nrdH (ML1736): Glutaredoxin-like protein NrdH, required for reduction of Ribonucleotide reductase class Ib; nrdI (ML1735): Ribonucleotide reduction protein NrdI; nrdE (ML1734): Ribonucleotide reductase of class Ib (aerobic), alpha subunit (EC 1.17.4.1).
- nrdF. Sites: ACACTACTTCTTGTGT at -106 (score 5); ACCCCAAGGGTAGTGT at -74 (score 4). Genes: nrdF (ML1731): Ribonucleotide reductase of class Ib (aerobic), beta subunit (EC 1.17.4.1).

Regulon: NrdR regulon
Biological process: Deoxyribonucleotide biosynthesis
Effector: Deoxyribonucleotides
Regulator family: NrdR
Regulator locus tag: ML1005
Regulog: NrdR - Mycobacteriaceae
